A compound

Properties:
  Formula: C4H6O3
  Exact mass: 102.0317
  Mol weight: 102.09

Reactions:
  (S)-Methylmalonate semialdehyde <=> this compound (R11028)

The compound described above: (R)-Methylmalonate semialdehyde
KEGG compound C21030

Comment:
  Methylmalonate semialdehyde (non-enzymatic racemization, see)

Cross-references:
  PubChem: 254816255
